Pathway: L-threonine biosynthesis
Organism: Rhodopseudomonas palustris (strain BisA53)

Class: Amino-acid biosynthesis

Sub-pathway: L-threonine from L-aspartate
Step 4 of 5: Homoserine kinase, gene thrB (RPE_4129), UniProt Q07J29, EC 2.7.1.39
  L-homoserine + ATP = O-phospho-L-homoserine + ADP + H(+) [RHEA:13985]
  Evidence for the pathway: by sequence model
